Map3k3: innate immunity interactions
Curated in InnateDB. Organism: Mus musculus.

- Chuk physically interacts with Map3k3 (physical interaction). coimmunoprecipitation, fibroblast, embryonic fibroblast cell line, PMID 14636585
- Complex of 3 interactors (physical association). anti tag coimmunoprecipitation, kidney cell line, PMID 16037064
- Complex of 4 interactors (physical association). coimmunoprecipitation, fibroblast, embryonic fibroblast cell line, PMID 14636585
- MAP2K5 interacts with Map3k3 (physical association). anti tag coimmunoprecipitation, epithelial cell, embryonic kidney cell line, PMID 19903815; affinity chromatography technology, PMID 10593883
- MAP2K5 physically interacts with Map3k3 (physical interaction). tandem affinity purification, kidney cell line, PMID 18206350; two hybrid, PMID 10593883; enzymatic study, PMID 10593883
- MAP3K7 physically interacts with Map3k3 (physical interaction). tandem affinity purification, kidney cell line, PMID 18206350
- Map3k3 interacts with Psme3 (physical association). pull down, fibroblast, kidney, PMID 12650640; anti tag coimmunoprecipitation, fibroblast, kidney, PMID 12650640
- Map3k7 physically interacts with Map3k3 (physical interaction). fluorescent resonance energy transfer, kidney cell line, PMID 18206350; anti tag coimmunoprecipitation, kidney cell line, PMID 18206350
- Phosphorylation of Psme3 by Map3k3 (phosphorylation reaction; Map3k3 as enzyme, Psme3 as enzyme target). in-gel kinase assay, PMID 12650640
- Ripk1 interacts with Map3k3 (physical association). anti tag coimmunoprecipitation, kidney cell line, PMID 14585994
- SQSTM1 interacts with Map3k3 (physical association). anti tag coimmunoprecipitation, epithelial cell, embryonic kidney cell line, PMID 19903815
- Sqstm1 interacts with Map3k3 (physical association). pull down, epithelial cell, embryonic kidney cell line, PMID 19903815; anti tag coimmunoprecipitation, epithelial cell, embryonic kidney cell line, PMID 19903815; surface plasmon resonance, PMID 19903815
- TRAF7 physically interacts with Map3k3 (physical interaction). tandem affinity purification, kidney cell line, PMID 18206350
- Traf6 interacts with Map3k3 (physical association). anti bait coimmunoprecipitation, PMID 16362041; pull down, epithelial cell, embryonic kidney cell line, PMID 19903815; anti tag coimmunoprecipitation, epithelial cell, embryonic kidney cell line, PMID 19903815; coimmunoprecipitation, Fibroblasts from foetal tissue, PMID 14661019